MNXR164942: reaction in the MetaNetX namespace

Reaction: 2 formaldehyde + 2 CO2 + Protein-L-arginine + 2 succinate = 2 2-oxoglutarate + N(omega),N(omega)-dimethyl-L-arginine residue + 2 O2
Not balanced or not checked.
Compounds:
- formaldehyde (MNXM1364673; chebi:16842), CH2O, charge 0, SMILES [H]C([H])=O
- CO2 (MNXM13; chebi:16526), CO2, charge 0, SMILES O=C=O
- Protein-L-arginine (MNXM146517; keggC:C00613), C7H13N5O2*2, charge 0, SMILES [*]NC(=O)[C@H](CCCNC(=N)N)NC([*])=O
- succinate (MNXM25; chebi:30031), C4H4O4, charge -2, SMILES O=C([O-])CCC(=O)[O-]
- 2-oxoglutarate (MNXM1368744; chebi:16810), C5H4O5, charge -2, SMILES O=C([O-])CCC(=O)C(=O)[O-]
- N(omega),N(omega)-dimethyl-L-arginine residue (MNXM158236; chebi:61896), C8H16N4O*2, charge 0, SMILES [*]N[C@@H](CCCNC(=N)N(C)C)C([*])=O
- O2 (MNXM735438; chebi:15379), O2, charge 0, SMILES O=O
EC numbers: 1.14.11.M18

The same reaction in each source database:
- MetaCyc RXN-20597: a [protein]-Nomega,Nomega-dimethyl-L-arginine + 2 dioxygen + 2 2-oxoglutarate => a [protein]-L-arginine + 2 succinate + 2 CO2 + 2 formaldehyde
